Protein: XIAP (X-linked inhibitor of apoptosis)
Species: Homo sapiens
Database: PhosphoSitePlus regulatory sites
Protein type: Apoptosis; EC 6.3.2.-; Ligase; UBIQUITIN LIGASE; Ubiquitin conjugating system; Ubiquitin ligase
UniProt: P98170

Modified sites with a known effect (6):
- S40 phosphorylation: FANFPSGsPVSASTL | domain BIR | function: molecular association, regulation | process: apoptosis, induced | protein binding: CASP3 (disrupted); CASP7 (disrupted) | PMID 27927753
- S87 phosphorylation: VGRHRKVsPNCRFIN | domain BIR | function: activity, induced; molecular association, regulation; protein stabilization; enzymatic activity, induced | process: carcinogenesis, induced; apoptosis, altered; cell growth, induced; apoptosis, inhibited; autophagy, inhibited; signaling pathway regulation | protein binding: XIAP (induced); MDM2 (induced) | PMID 14645242; 17537996; 23749209; 26314849; 30867140; 31493422; 31842909; 32050753; 32788347
- T180 phosphorylation: WPDYAHLtPRELASA | domain BIR | function: ubiquitination; enzymatic activity, induced | protein binding: TLE3 (induced) | note: required for the full activity of XIAP in the Wnt pathway, but not in the apoptotic pathway | PMID 29678905
- K322 ubiquitylation: DPWEQHAkWYPGCKY | domain BIR | function: protein degradation | PMID 22072751
- K328 ubiquitylation: AKWYPGCkYLLEQKG | domain BIR | function: protein degradation | PMID 22072751
- S430 phosphorylation: QDESSQTsLQKEIST | function: molecular association, regulation | process: apoptosis, induced | protein binding: IRF3 (induced) | PMID 22072751
